1D-myo-Inositol 1,2,5,6-tetrakisphosphate
KEGG compound C22851

## Properties
Formula: C6H16O18P4
Exact mass: 499.9287
Mol weight: 500.08

## Reactions
D-myo-Inositol 1,2,4,5,6-pentakisphosphate + H2O <=> 1D-myo-Inositol 1,2,5,6-tetrakisphosphate + Orthophosphate (R13243, EC 3.1.3.62)
1D-myo-Inositol 1,2,5,6-tetrakisphosphate + H2O <=> 1D-myo-Inositol 1,2,6-trisphosphate + Orthophosphate (R13244, EC 3.1.3.62)

## Cross-references
PubChem: 497620204
